Type: synthetic organic, approved drug

Targets:
- Retinoic acid receptor-α [RARA] (agonist, selective; pEC50 7.3; human; PMID 20925433)
- Retinoic acid receptor-α [RARA] (agonist, selective; pIC50 6.9; human; PMID 3184125, 7791761, 10637371)
- Retinoic acid receptor-β [RARB] (agonist; pEC50 6.6; human; PMID 20925433)
- Retinoic acid receptor-γ [RARG] (agonist; pEC50 6.2; human; PMID 20925433)

Ligand: tamibarotene